Organism: Saccharomyces cerevisiae S288C
Assembly: Homotetramer

Components:
- GCD10 (tRNA (adenine(58)-N(1))-methyltransferase non-catalytic subunit TRM6, UniProt P41814), 2 copies
- GCD14 (tRNA (adenine(58)-N(1))-methyltransferase catalytic subunit TRM61, UniProt P46959), 2 copies

EC: 2.1.1.220
Rhea reactions: RHEA:43152
PDB structures: 5EQJ, 5erg
Evidence: physical interaction evidence used in manual assertion (ECO:0000353); intact:EBI-934090
References: PMID 17932071, PMID 27582183

Complex: tRNA (adenine(58)-N(1))-methyltransferase complex
Complex Portal accession: CPX-1631
Also called: tRNA (adenine-N(1)-)-methyltransferase; tRNA(m1A58)MTase; gcd10p-gcd14p complex; tRNA (m1A58) methyltransferase complex

Catalyzes the transfer of a methyl group from the cofactor S-adenosyl-l-methionine (CHEBI:67040) to N1 of adenine-58 to give 1-methyladenosine (m1A58) in initiator methionyl-tRNA. This is required for maintaining the stability of the initiator methionine tRNAiMet.

Properties: Two TRM6-TRM61 heterodimers assemble as a heterotetramer with TRM6 cooperating with TRM61 to form an L-shaped tRNA binding regions.

Gene Ontology: tRNA (m1A) methyltransferase complex (GO:0031515); nucleus (GO:0005634); tRNA binding (GO:0000049); tRNA methylation (GO:0030488); S-adenosyl-L-methionine binding (GO:1904047); tRNA (adenine(58)-N1)-methyltransferase activity (GO:0160107)